Cops5 (COP9 signalosome subunit 5)
Mus musculus, TRRUST v2

Content: regulatory links found by sentence-based text mining and checked by hand

Targets, direction not stated (1):
- Hand2 (heart and neural crest derivatives expressed 2): PMID 15139020
